P2rx2 (MGI:MGI:2665170)
Organism: Mus musculus
Type: Gene Ontology causal activity model

Annotated activities:
- P2rx2 has extracellularly ATP-gated monoatomic cation channel activity [mutant phenotype: PMID 15081800]
- P2rx2 acts causally upstream of or within detection of hypoxic conditions in blood by carotid body chemoreceptor signaling [mutant phenotype: PMID 14672995]
- P2rx2 acts causally upstream of or within neuromuscular junction development [mutant phenotype: PMID 17706883]
- P2rx2 acts causally upstream of or within response to ATP (occurs in superior cervical ganglion; occurs in neuron) [genetic interaction: PMID 15961431]
- P2rx2 acts causally upstream of or within neuromuscular synaptic transmission (occurs in small intestine) [mutant phenotype: PMID 12937291]
- P2rx2 acts causally upstream of or within response to ATP (occurs in neuron; occurs in celiac ganglion) [mutant phenotype: PMID 15961431]
- P2rx2 acts causally upstream of or within behavioral response to pain [mutant phenotype: PMID 15961431]
- P2rx2 acts causally upstream of or within response to carbohydrate [mutant phenotype: PMID 16322458]
- P2rx2 acts causally upstream of or within response to ATP (occurs in vagus ganglion; occurs in neuron) [genetic interaction: PMID 15961431]
- P2rx2 acts causally upstream of or within response to hypoxia [mutant phenotype: PMID 14672995]
- P2rx2 acts causally upstream of or within neuromuscular synaptic transmission (occurs in alimentary system) [mutant phenotype: PMID 12937291]
- P2rx2 acts causally upstream of or within response to ATP (occurs in neuron; occurs in alimentary system) [mutant phenotype: PMID 15572362]
- P2rx2 acts causally upstream of or within skeletal muscle fiber development (occurs in skeletal musculature) [mutant phenotype: PMID 17706883]
- P2rx2 acts causally upstream of or within response to ATP (occurs in dorsal root ganglion; occurs in neuron) [mutant phenotype: PMID 15961431]
- P2rx2 acts causally upstream of or within sensory perception of taste [genetic interaction: PMID 16322458]
- P2rx2 acts causally upstream of or within peristalsis (occurs in alimentary system) [mutant phenotype: PMID 12937291]
- P2rx2 acts causally upstream of or within response to ATP (occurs in small intestine; occurs in neuron) [mutant phenotype: PMID 15572362]
- P2rx2 acts causally upstream of or within peristalsis (occurs in small intestine) [mutant phenotype: PMID 12937291]
- P2rx2 acts causally upstream of or within urinary bladder smooth muscle contraction [mutant phenotype: PMID 15961431]
- P2rx2 acts causally upstream of or within obsolete response to organic substance [mutant phenotype: PMID 12937291]
- P2rx2 acts causally upstream of or within chemical synaptic transmission [mutant phenotype: PMID 12917379]
Other statements:
- P2rx2 (located in intracellular anatomical structure (part of neuron)) [direct assay: PMID 15961431]
- P2rx2 (located in plasma membrane) [direct assay: PMID 17706883]
- P2rx2 (part of signaling receptor complex) [sequence orthology: PMID 23382219]
- response to ATP (occurs in celiac ganglion) [genetic interaction: PMID 15961431]
- response to ATP (occurs in dorsal root ganglion) [genetic interaction: PMID 15961431]
- response to ATP (occurs in superior cervical ganglion) [mutant phenotype: PMID 15961431]
- response to ATP (occurs in vagus ganglion) [mutant phenotype: PMID 15961431]